Organism: Rippkaea orientalis (strain PCC 8801 / RF-1) (Cyanothece sp. (strain PCC 8801))

Sub-pathway: glycine from L-serine
Step 1 of 1: Serine hydroxymethyltransferase, gene glyA (PCC8801_0756), UniProt B7JYG9, EC 2.1.2.1
  (6R)-5,10-methylene-5,6,7,8-tetrahydrofolate + glycine + H2O = (6S)-5,6,7,8-tetrahydrofolate + L-serine [RHEA:15481]
  Cofactors: pyridoxal 5'-phosphate
  Location: Cytoplasm
  Function: Catalyzes the reversible interconversion of serine and glycine with tetrahydrofolate (THF) serving as the one-carbon carrier. This reaction serves as the major source of one-carbon groups required for the biosynthesis of purines, thymidylate, methionine, and other important biomolecules. Also exhibits THF-independent aldolase activity toward beta-hydroxyamino acids, producing glycine and aldehydes, via a retro-aldol mechanism.
  Evidence for the pathway: by sequence model

Pathway: glycine biosynthesis (amino-acid biosynthesis) in Rippkaea orientalis (strain PCC 8801 / RF-1) (Cyanothece sp. (strain PCC 8801)).
